# Glyceraldehyde-3-phosphate dehydrogenase 2 (TDH2, YJR009C, UniProt P00358); also called GAPDH 2

Organism: Saccharomyces cerevisiae S288C
EC: 1.2.1.12
Location: Cytoplasm
General function: Involved in oxidoreductase activity, acting on the aldehyde or oxo group of donors, NAD or NADP as acceptor
Specific function: D-glyceraldehyde 3-phosphate + phosphate + NAD(+) = 3-phospho-D-glyceroyl phosphate + NADH

## Reactions
NAD + D-Glyceraldehyde 3-phosphate + phosphate <=> NADH + 3-phospho-D-glyceroyl dihydrogen phosphate + hydron

## Pathways
Glycolysis / Gluconeogenesis (ec00010)

## Metabolites
NAD; D-Glyceraldehyde 3-phosphate; NADH; Glyceric acid 1,3-biphosphate; NAD(+); 3-phospho-D-glyceroyl dihydrogen phosphate; hydron; phosphate

## Gene Ontology
Function: oxidoreductase activity, acting on the aldehyde or oxo group of donors, NAD or NADP as acceptor; glyceraldehyde-3-phosphate dehydrogenase activity; catalytic activity; binding; nucleotide binding; oxidoreductase activity; NAD or NADH binding; oxidoreductase activity, acting on the aldehyde or oxo group of donors
Process: glucose metabolic process; metabolic process; oxidation reduction; small molecule metabolic process; alcohol metabolic process; monosaccharide metabolic process; hexose metabolic process

## References
PMID 1789010, PMID 6244283, PMID 8641269, PMID 7737086, PMID 14562106, PMID 15665377, PMID 17287358